methyl-beta-cyclodextrin
organism not stated, Comparative Toxicogenomics Database, MeSH C108732

Effects on cell and tissue processes:
- methyl-beta-cyclodextrin affects caveola assembly (PMID 24423726)
- methyl-beta-cyclodextrin inhibits the reaction [Lipopolysaccharides results in increased endocytosis], in Lung, Microvessels, Endothelial Cells, Cells, Cultured (PMID 26357463)
- methyl-beta-cyclodextrin inhibits the reaction [Lipopolysaccharides affects regulation of vascular permeability], in Lung, Microvessels, Endothelial Cells, Cells, Cultured (PMID 26357463)
